MNXR195873: UDPMurAc(oyl-L-Ala-D-gamma-Glu-L-Lys-D-Ala-D-Ala):undecaprenyl-phosphate phospho-N-acetylmuramoyl-pentapeptide-transferase

Reaction: UMP + MurAc(oyl-L-Ala-D-gamma-Glu-L-Lys-D-Ala-D-Ala)-diphospho-undecaprenol = di-trans,poly-cis-Undecaprenyl phosphate + H(+) + UDP-N-acetyl-alpha-D-muramoyl-L-alanyl-gamma-D-glutamyl-L-lysyl-D-alanyl-D-alanine
Mass and charge balanced.
EC numbers: 2.7.8.13 (phospho-N-acetylmuramoyl-pentapeptide-transferase)

The same reaction in each source database:
- KEGG R05629 (UDPMurAc(oyl-L-Ala-D-gamma-Glu-L-Lys-D-Ala-D-Ala):undecaprenyl-phosphate phospho-N-acetylmuramoyl-pentapeptide-transferase): UDPMurNAc(oyl-L-Ala-D-gamma-Glu-L-Lys-D-Ala-D-Ala) + di-trans,poly-cis-Undecaprenyl phosphate <=> UMP + MurAc(oyl-L-Ala-D-gamma-Glu-L-Lys-D-Ala-D-Ala)-diphospho-undecaprenol
